Possible Homo sapiens genes, matched automatically to the figure's text: TNF, TRAF2, TRADD, NLRP3

Caption: Schematic diagram showing the putative signaling pathways for the anti‐inflammatory actions of CST. Since CST decreases plasma TNF‐α levels, it is expected that less TNF‐α will be available for binding to its receptor (TNFR1), resulting in the attenuation of the IκB–NF‐κB signaling pathway leading to the translocation of fewer NF‐κB to the nucleus. This reduced NF‐κB signaling will affect the formation of NLRP3 inflammasome resulting in less cleavage procaspase 1 to active caspase 1 leading to less conversion of pro–IL‐1β and pro–IL‐18 to IL‐1β and IL‐18 and secretion of IL‐1β and IL‐18.
Paper: Chromogranin A and its fragments in cardiovascular, immunometabolic, and cancer regulation. Sushil K. Mahata, et al. Ann N Y Acad Sci. 2019 Nov;1455(1):34-58. PMC6899468, F4
Pathway figure: Schematic diagram showing the putative signaling pathways for the anti‐inflammatory actions of CST
